Enzyme: Transferred to 1.17.4.5
EC 1.1.4.2
Class: Oxidoreductases > Acting on the CH-OH group of donors > With a disulfide as acceptor

Comment:
* Transferred entry: vitamin-K-epoxide reductase (warfarin-insensitive). Now EC 1.17.4.5, vitamin-K-epoxide reductase (warfarin-insensitive)

History:
* EC 1.1.4.2 created 1989, deleted 2014
